Candidate Homo sapiens genes, from OCR of the figure and alias matching: BAD, TRPV1, BID, MCU, BAX, TRPV6
Candidate Mus musculus genes, from OCR of the figure and alias matching: Bad, Trpv1, Bid, Mcu, Bax, Trpv6

Caption: Intracellular signalling pathway implicated in the apoptotic action of capsaicin.
Paper: Capsaicin: A Two-Decade Systematic Review of Global Research Output and Recent Advances Against Human Cancer. Tomi Lois Adetunji, et al. Front Oncol. 2022;12:908487. PMC9326111, F6
Pathway figure: Capsaicin: A Two-Decade Systematic Review of Global Research Output and Recent Advances Against Human Cancer
